Expression of Cytokine-Coding Genes BMP8B, LEFTY1 and INSL5 Could Distinguish between Ulcerative Colitis and Crohn’s Disease
Expression of Cytokine-Coding Genes BMP8B, LEFTY1 and INSL5 Could Distinguish between Ulcerative Colitis and Crohn’s Disease. Daša Jevšinek Skok, et al. Genes (Basel). 2021 Oct;12(10):1477. PMC8535226, F2

Genes mapping to KEGG pathway for TGF-β signaling pathway (hsa04350) [] with included LEFTY1 and BMP8B genes (red labels).

Text mining of the figure suggests these Homo sapiens genes: THBS1, FST, IFNG, LTBP1, BAMBI, NODAL, TGFBR1, SMAD5, SMAD1, SMAD6, SMAD7, SMURF2, SMURF1, SMAD2, SMAD3, RHOA, DAXX, SMAD4, RBX1, CUL1, SKP1, ROCK1, E2F4, SP1, PITX2
